Reaction: NADH (MNXM10) + FERRICYTOCHROME-B5 (MNXM726595) + 5alpha-cholesta-7,24-dien-3beta-ol (MNXM730468) + O2 (MNXM735438) = FERROCYTOCHROME-B5 (MNXM726613) + NAD(+) (MNXM8) + 7-dehydrodesmosterol (MNXM941) + H2O (WATER)
Not balanced or not checked.

The same reaction in each source database:
- ModelSEED: NADH + O2 + 5alpha-Cholesta-7,24-dien-3beta-ol + FERRICYTOCHROME-B5 = H2O + NAD + 7-Dehydrodesmosterol + FERROCYTOCHROME-B5

Names: RXN-11887.c
EC numbers: 1.3.3.-
Source identifiers: ModelSEED rxn22214
MetaNetX MNXR176195
